ANAPC7 (Homo sapiens): relations recorded in Comparative Toxicogenomics Database
This database curates links between chemicals and genes. Its gene-to-gene pairs are inferred by rule, often only because both genes are linked to the same chemical, so the cited papers may not show a direct effect.

ANAPC7 has its expression controlled by TP53 [PMID 19946333].
ANAPC7 has its state changed by OGA.
ANAPC7 is affected by (-)-epigallocatechin 3-gallate [PMID 22079256]; 17beta-estradiol [PMID 31614463]; Arsenic [PMID 25304211]; Copper [PMID 30911355]; all-trans-retinoic acid [PMID 33167477]; atrazine [PMID 22378314]; bisphenol A [PMID 31601247]; chelator [PMID 30911355]; copper(II) sulfate [PMID 19549813]; coumestrol [PMID 19167446]; enzyme inhibitor [PMID 23301498]; ethyl methanesulfonate [PMID 23649840]; fulvestrant [PMID 31601247]; ozone [PMID 35430440]; potassium chromate [PMID 22079256]; tunicamycin [PMID 29453283]; urethane [PMID 28818685]; valproic acid [PMID 23179753, 25192806, 25979313]; vorinostat [PMID 27188386].